Transcription-pause release by the PNUTS-PP1 complex (Human).
GO-CAM causal activity model. Organism: Homo sapiens.

Activities:
1. RNA polymerase II CTD heptapeptide repeat S5 kinase activity, enabled by CDK7 [direct assay: PMID 26257281]
   input: POLR2A [PMID 26257281]
   occurs in: nucleus [PMID 10958787]
   part of: transcription initiation at RNA polymerase II promoter [PMID 26257281]
   directly positively regulates (+) step 3 (DSIF complex RNA polymerase inhibitor activity) [direct assay: PMID 26257281]; step 2 (NELF complex RNA polymerase inhibitor activity) [direct assay: PMID 26257281]
2. RNA polymerase inhibitor activity, enabled by NELF complex (made of NELFA, NELFB, NELFCD, NELFE) [direct assay: PMID 10199401]
   occurs in: nucleus [PMID 11150502]
   part of: transcription pausing by RNA polymerase II [PMID 10199401]
   directly positively regulates (+) step 4 (PPP1R10 enzyme-substrate adaptor activity) [direct assay: PMID 10199401]
3. RNA polymerase inhibitor activity, enabled by DSIF complex (made of SUPT4H1, SUPT5H) [direct assay: PMID 9450929]
   occurs in: nucleus [PMID 10075709]
   part of: transcription pausing by RNA polymerase II [PMID 9450929]
   directly positively regulates (+) step 4 (PPP1R10 enzyme-substrate adaptor activity) [direct assay: PMID 9450929]
4. enzyme-substrate adaptor activity, enabled by PPP1R10 [direct assay: PMID 39603239, PMID 39603240]
   input: AFF4 [PMID 39603240]; MEPCE [PMID 39603240]; INTS12 [PMID 39603240]; POLR2M [PMID 39603240]; SUPT6H [PMID 39603239]; NCBP1 [PMID 39603239]; CDK9 [PMID 39603239]
   occurs in: chromatin [PMID 39603239, PMID 39603240]
   part of: RNA polymerase II promoter clearance (part of positive regulation of transcription elongation by RNA polymerase II) [PMID 39603239, PMID 39603240]
   directly positively regulates (+) step 5 (PPP1CA protein serine/threonine phosphatase activity) [direct assay: PMID 39603239, PMID 39603240]
5. protein serine/threonine phosphatase activity, enabled by PPP1CA [direct assay: PMID 39603239, PMID 39603240]
   input: SUPT6H [PMID 39603239]; CDK9 [PMID 39603239]; NCBP1 [PMID 39603239]; POLR2M [PMID 39603240]; INTS12 [PMID 39603240]; MEPCE [PMID 39603240]; AFF4 [PMID 39603240]
   occurs in: nucleus [PMID 11739654]
   part of: RNA polymerase II promoter clearance (part of positive regulation of transcription elongation by RNA polymerase II) [PMID 39603239, PMID 39603240]
   directly positively regulates (+) step 6 (CDK9 RNA polymerase II CTD heptapeptide repeat kinase activity) [direct assay: PMID 39603239, PMID 39603240]
6. RNA polymerase II CTD heptapeptide repeat kinase activity, enabled by CDK9 [direct assay: PMID 12721286, PMID 28426094]
   input: POLR2A [PMID 12721286]
   occurs in: nucleus [PMID 14701750, PMID 29849146]
   part of: transcription elongation by RNA polymerase II [PMID 16427012]
   directly positively regulates (+) step 7 (POLR2A DNA-directed RNA polymerase activity) [direct assay: PMID 12721286, PMID 28426094]
7. DNA-directed RNA polymerase activity, enabled by POLR2A [direct assay: PMID 23748380, PMID 9852112]
   occurs in: chromosome [PMID 28076779]
   part of: transcription elongation by RNA polymerase II (part of transcription by RNA polymerase II) [PMID 9852112]

Gene products: AFF4, CDK7, CDK9, INTS12, MEPCE, NCBP1, NELFA, NELFB, NELFCD, NELFE, POLR2A, POLR2M, PPP1CA, PPP1R10, SUPT4H1, SUPT5H, SUPT6H